Bromazepam
Mus musculus, Comparative Toxicogenomics Database, MeSH D001960

Interactions in context:
- CNR1 results in increased susceptibility to Bromazepam (PMID 15081793)
